Organism: Clostridium hiranonis DSM 13275
Source: RegPrecise 3
Regulator type: RNA regulatory element
Size: 1 genes in 1 operons
Method: comparative genomics reconstruction; positions are relative to the first gene's start codon

Regulated operons:
Operon tyrZ
  Element: CAAAGGCTGAGAAGA... at -206 (score 107.7)
  tyrZ (CLOHIR_01268): Tyrosyl-tRNA synthetase (EC 6.1.1.1) ## cluster 2

Regulon: T-box(Tyr) regulon
Biological process: Amino acid metabolism
Effector: Tyr-tRNA
Regulator family: RF00230
Regulog: T-box(Tyr) - Clostridiaceae
